EP2 receptor (UniProt Q8MJ09, BMDBP01611)

Organism: Bos taurus
Type: enzyme
General function: Involved in prostaglandin E receptor activity

Associated metabolites
Prostaglandin E2